A drug

## Properties
- Formula: C22H32N3O4S. I
- Exact mass: 561.1158
- Mol weight: 561.48

## Efficacy
- Antibacterial, Cell wall biosynthesis inhibitor

## Targets
- penicillin binding protein

## Pathways of the targets
- Peptidoglycan biosynthesis (ko00550)

## Class
- Antibacterial
- DG01710  beta-Lactam antibiotic
- DG01713  Penicillin skeleton group
- DG01480  Penicillin
- DG01778  beta-Lactamase sensitive penicillin

Name of this drug: Penethamate hydriodide (BAN)
KEGG drug D08329
Also called: Mamyzin [veterinary] (TN)

## Classification
- Drug groups > Antibacterial > DG01710  beta-Lactam antibiotic > DG01713  Penicillin skeleton group > DG01480  Penicillin
- Drug groups > Antibacterial > DG01778  beta-Lactamase sensitive penicillin
- Antimicrobials > Antibacterials > Cell wall biosynthesis inhibitor, beta-lactam > beta-Lactamase sensitive penicillin
- Prodrugs [br08324.html]

## Comment
- Active form of prodrug: Benzylpenicillin
- beta-Lactam, penicillin
- Diethylaminoethyl ester of benzylpenicillin

## Cross-references
- CAS: 808-71-9
- PubChem: 96025016
- LigandBox: D08329
- J-GLOBAL: J244.816E
